NSR1 (SGD:S000003391)
Organism: Saccharomyces cerevisiae S288C
Type: Gene Ontology causal activity model

Annotated activities:
- NSR1 has RNA binding [direct assay: PMID 19861225]
- NSR1 has mRNA binding [high throughput direct assay: PMID 23222640]
- NSR1 acts in ribosomal small subunit assembly [author statement supported by traceable reference: PMID 10690410]
- NSR1 acts in rRNA processing [author statement supported by traceable reference: PMID 10690410]
- NSR1 has nucleocytoplasmic carrier activity [direct assay: PMID 1706724]
- NSR1 has single-stranded telomeric DNA binding [direct assay: PMID 7800479]
Other statements:
- NSR1 (located in mitochondrion) [high throughput direct assay: PMID 14576278]
- NSR1 (located in nuclear envelope) [direct assay: PMID 1706724]
- NSR1 (located in nucleolus) [high throughput direct assay: PMID 14562095]
- NSR1 (located in nucleus) [high throughput direct assay: PMID 11914276]